Relations of Homo sapiens MPND in Comparative Toxicogenomics Database, through Pathway Commons

MPND is affected by FR900359 [PMID 37730182]; Lactic Acid [PMID 30851411]; N(alpha)-methyl-L-tryptophan [PMID 31054353]; acrylamide [PMID 32763439]; aflatoxin B1 [PMID 20106945, 27153756]; aristolochic acid A [PMID 33212167]; atrazine [PMID 22378314]; benzo[a]pyrene [PMID 20106945, 32234424]; benzo[e]pyrene [PMID 30157460]; copper(II) sulfate [PMID 19549813]; cyclosporin A [PMID 20106945]; genistein [PMID 18847459]; menadione [PMID 20044591]; methapyrilene [PMID 30157460]; methylmercury chloride [PMID 28001369]; sulforaphane [PMID 31838189]; valproic acid [PMID 29154799].